PLEKHA5 (pleckstrin homology domain containing, family A member 5)
Signalling relations curated in SPIKE. Organism: Homo sapiens.

Interacts with: CCDC186 (Y2H) [PMID 20936779]; PROM1 (Y2H) [PMID 20936779]; KTN1 (Y2H) [PMID 20936779]; EXTL3 (Y2H) [PMID 20936779]; ARHGEF9 (Y2H) [PMID 20936779]; SH3BP5L (Y2H) [PMID 20936779]; PLEKHA6 (Y2H) [PMID 20936779]; CEP250 (Y2H) [PMID 20936779]; CCDC92 (Y2H) [PMID 20936779]; ATN1 (Y2H) [PMID 16713569, 17145710]; ATXN1 (Y2H) [PMID 16713569, 17145710]; DES (Y2H) [PMID 20936779]; KIF3A (Y2H) [PMID 20936779]; KRT20 (Y2H) [PMID 20936779]; PPP1R13B (Y2H) [PMID 20936779]; RBFOX1 [PMID 16713569]; LAMB2 (Y2H) [PMID 20936779]; PLEC (Y2H) [PMID 20936779]; CCDC88B (Y2H) [PMID 20936779]; BLOC1S6 (Y2H) [PMID 20936779]; KRT19 (Y2H) [PMID 20936779]; EVPL (Y2H) [PMID 20936779]; KANSL1 (Y2H) [PMID 20936779]; SPTBN1 (Y2H) [PMID 20936779]; SPTAN1 (Y2H) [PMID 20936779]
Interacts with: PLEKHA5 (Y2H) [PMID 20936779]; PLEKHA5 (Y2H) [PMID 20936779]; CEP350 (Y2H) [PMID 20936779]; MAX (Y2H) [PMID 20936779]